Reaction: H2O + Magnesium protoporphyrin monomethyl ester <-> 13(1)-Hydroxy-magnesium-protoporphyrin IX 13-monomethyl ester (SABIO-RK)